Reaction: 2 beta-D-galactose (MNXM112) + XXXG xyloglucan oligosaccharide (MNXM5333) = XLLG xyloglucan oligosaccharide (MNXM9238) + 2 H2O (WATER)
Mass and charge balanced.

The same reaction in each source database:
- ModelSEED: 2 H2O + XLLG xyloglucan oligosaccharide = 2 beta D-Galactose + XXXG xyloglucan oligosaccharide

Names: xyloglucan XLLG oligosaccharide beta-galactosidase; RXN-12400.c; beta-galactosidase
EC numbers: 3.2.1.23 (beta-galactosidase)
Source identifiers: ModelSEED rxn22869
MetaNetX MNXR176405
